4-O-Methyl-myo-inositol
KEGG compound C06352
Also called: 1D-4-O-Methyl-myo-inositol

Properties
Formula: C7H14O6
Exact mass: 194.079
Mol weight: 194.1825

Reactions
S-Adenosyl-L-methionine + myo-Inositol <=> S-Adenosyl-L-homocysteine + 4-O-Methyl-myo-inositol (R01190, EC 2.1.1.129)

Comment
formerly called "6-O-Methyl-myo-inositol" on old nomenclature system of numbering

Cross-references
PubChem: 8588
ChEBI: 18266
NIKKAJI: J12.912G
